Organism: Proteus mirabilis

Sub-pathway: putrescine from agmatine
Step 1 of 1: Agmatinase, gene speB, UniProt Q7X3P1, EC 3.5.3.11
  agmatine + H2O = urea + putrescine [RHEA:13929]
  Cofactors: Mn(2+)
  Function: Catalyzes the formation of putrescine from agmatine.

Pathway: putrescine biosynthesis via agmatine pathway (amine and polyamine biosynthesis) in Proteus mirabilis.
